Kinetic measurements of one enzymatic reaction
Sulfolobus solfataricus: 2-Keto-3-deoxygluconate aldolase (EC 4.1.2.55), O54288. Source: Metabolic pathway promiscuity in the archaeon Sulfolobus solfataricus revealed by studies on glucose dehydrogenase and 2-keto-3-deoxygluconate aldolase (PMID 12824170).
  - forward direction; recombinant; pH 6, 60 °C; Vmax 0.0008567 ± 4.167e-05 katal g^-1, Km(2-Keto-3-deoxy-D-gluconate) 0.0257 ± 0.0012 M, kcat/Km(2-Keto-3-deoxy-D-gluconate) 1100 M^-1 s^-1, kcat 28.2 s^-1

Reaction: 2-Keto-3-deoxy-D-gluconate <-> Pyruvate + D-Glyceraldehyde (SABIO-RK)